Pathway figure: SLC7A11 Inhibitors Represent a Promising Therapeutic Target by Facilitating the Induction of Ferroptosis in Breast Cancer
Paper: SLC7A11 Inhibitors Represent a Promising Therapeutic Target by Facilitating the Induction of Ferroptosis in Breast Cancer. Rojin Azizi, et al. Int J Mol Cell Med. 2025;14(1). PMC11927159, F3
Candidate Homo sapiens genes, from OCR of the figure and alias matching: TF, STEAP3, SLC1A5, GLS, GSS, GPX4

Caption: Ferroptosis pathway; STEAP: Six-Transmembrane Epithelial Antigen of Prostate 3; DMT1: Divalent metal transporter 1; GLS: glutaminase; GCL: glutamate-cysteine ligase; GSH: glutathione; GPX4: Glutathione peroxidase 4; ROS: robot operating system
